riboflavin metabolism in an organism that the file does not name
Subsystem of OptFlux repository model iSR432, a genome-scale metabolic model of an organism that the file does not name. It holds 9 reactions.

reaction | equation | compartment | EC | gene rule | PMID
DB4PS: _3,4-Dihydroxy-2-butanone-4-phosphatesynthase | ru5p-D => 3,4-dihydroxy-2-butanone 4-phosphate + Formate + H+ | cytosol | 4.1.99.12 | - | -
RBFSa: riboflavinsynthase | 4-(1-D-Ribitylamino)-5-aminouracil + 3,4-dihydroxy-2-butanone 4-phosphate => 6,7-Dimethyl-8-(1-D-ribityl)lumazine + 2 H2O + Phosphate | cytosol | 2.5.1.9 | - | -
RBFSb: riboflavinsynthase | 2 6,7-Dimethyl-8-(1-D-ribityl)lumazine => 4-(1-D-Ribitylamino)-5-aminouracil + Riboflavin C17H20N4O6 | cytosol | 2.5.1.9 | - | -
RBFK: riboflavinkinase | ATP C10H12N5O13P3 + Riboflavin C17H20N4O6 => ADP C10H12N5O10P2 + FMN C17H19N4O9P + H+ | cytosol | 2.7.1.26 | - | -
FMNAT: FMNadenylyltransferase | ATP C10H12N5O13P3 + FMN C17H19N4O9P + H+ => FAD + Diphosphate | cytosol | 2.7.7.2 | - | -
GTPCII: GTPcyclohydrolaseII | GTP C10H12N5O14P3 + 3 H2O => 2 5 Diamino 6 hydroxy 4 5 phosphoribosylamino pyrimidine C9H14N5O8P + Formate + 2 H+ + Diphosphate | cytosol | 3.5.4.25 | - | -
DHPPDA: diaminohydroxyphosphoribosylaminopyrimidinedeaminase | 2 5 Diamino 6 hydroxy 4 5 phosphoribosylamino pyrimidine C9H14N5O8P + H+ + H2O => 5-Amino-6-(5'-phosphoribosylamino)uracil + Ammonium | cytosol | 3.5.4.26 | - | -
APRAUR: _5-amino-6-(5-phosphoribosylamino)uracilreductase | 5-Amino-6-(5'-phosphoribosylamino)uracil + H+ + NADPH => 5-Amino-6-(5'-phosphoribitylamino)uracil + NADP+ | cytosol | 1.1.1.193 | - | -
PMDPHT: pyrimidinephosphatase | 5-Amino-6-(5'-phosphoribitylamino)uracil + H2O => 4-(1-D-Ribitylamino)-5-aminouracil + Phosphate | cytosol | 3.1.3.- | - | -